Organism: Alteromonadales
Source: RegPrecise 3
Regulator type: Transcription factor
Regulation mode: repressor
Genomes: Alteromonas macleodii 'Deep ecotype' (4 genes); Pseudoalteromonas atlantica T6c (4 genes)
Most common sites: AAATGTAACGGGTTACATTT, AAATGAAAACGGTTACATAT, AAATGTAACCGTTAGCATTT, AAATGAAACCCGTTACATTT, AAATGTAACGGGTTTCATTT, AAATGCTAACGGTTACATTT

Regulated gene orthologs, most conserved first:
- COG0673 (Predicted dehydrogenases and related proteins): 2 of 2 genomes (MADE_00430, Patl_2690)
- COG1082 (Predicted sugar isomerase): 2 of 2 genomes (MADE_00431, Patl_2689)
- Sde_0506 (Transcriptional regulator for sugar utilization, LacI family protein): 2 of 2 genomes (MADE_00429, Patl_2691)

Regulog: Sde_0506 - Alteromonadales
Biological process: Sugar utilization
Regulator family: LacI
